# Prkcb (protein kinase C, beta)

Organism: Mus musculus
Source: PhosphoSitePlus kinase-substrate dataset
Notation: residue and position, then seven residues on each side, with modifiable residues in lower case

Substrates (18):
- Aicda (activation-induced cytidine deaminase): S3 _____MDsLLMKQKK (in vitro, human kinase); T140 GVQIGIMtFKDYFYC in APOBEC2 (in vitro, human kinase)
- Akt1 (Akt serine/threonine kinase 1): S473 RPHFPQFsysAsGtA in Pkinase_C (in vivo)
- Btk (Bruton agammaglobulinemia tyrosine kinase): S180 GsLKPGssHRKTKKP (in vivo)
- Card11 (caspase recruitment domain family, member 11): S564 QPHRSRSsIMsItAE (in vitro, human kinase); S657 LERPFRPsVTSGGHV (in vivo and in vitro, human kinase); S649 NLMLRKFsLERPFRP (in vivo and in vitro, human kinase)
- Glrb (glycine receptor, beta subunit): S425 NDFSIVGsLPRDFEL in Neur_chan_memb (in vitro)
- Gng12 (guanine nucleotide binding protein (G protein), gamma 12): S2 ______MssktAstN (in vitro, rat kinase)
- Gsk3a (glycogen synthase kinase 3 alpha): S21 sGRARtssFAEPGGG (in vivo, human kinase)
- Gsk3b (glycogen synthase kinase 3 beta): S9 SGRPRttsFAEsCKP (in vivo, human kinase)
- Irs1 (insulin receptor substrate 1): S318 MVGGKPGsFRVRASs (in vitro, human kinase)
- Irs2 (insulin receptor substrate 2): S303 EFRPRsKsQssGSSA (in vivo and in vitro); S675 sDDyMPMsPtSVSAP (in vivo and in vitro)
- Mapk9 (mitogen-activated protein kinase 9): S129 ELDHERMsYLLYQML in Pkinase (in vitro, human kinase)
- Mfn1 (mitofusin 1): S86 AFFGRTSsGKSSVIN in Dynamin_N (in vivo and in vitro, human kinase)
- Ocln (occludin): S489 RLKQVKGsADYKSKR in Occludin_ELL (in vivo); S489 RLKQVKGsADYKSKR in Occludin_ELL (in vivo, human kinase)
- Oprm1 (opioid receptor, mu 1): S363 STIEQQNsARIRQNt (in vitro, human kinase)
- Prkca (protein kinase C, alpha): T497 MDGVttRtFCGtPDy in Pkinase (in vitro)
- Prkcb (protein kinase C, beta): S660 QsEFEGFsFVNsEFL in Pkinase_C (in vivo); S661 QNEFAGFsyTNPEFV in Pkinase_C (in vivo); T500 WDGVttKtFCGtPDy in Pkinase (in vitro)
- Tfeb (transcription factor EB): S462 PEASKAssRRssFsM in DUF3371 (in vivo); S461 sPEASKAssRRssFs in DUF3371 (in vivo); S462 PEASKAssRRssFsM in DUF3371 (in vitro, human kinase); S466 KAssRRssFsMEEGD in DUF3371 (in vitro, human kinase); S461 sPEASKAssRRssFs in DUF3371 (in vitro, human kinase); S468 ssRRssFsMEEGDVL in DUF3371 (in vitro, human kinase)
- Tnni3 (troponin I, cardiac 3): S45 KKSKIsAsRKLQLkT (in vitro); S23 PAPVRRRssANyRAY in Troponin-I_N (in vitro); T144 RGKFKRPtLRRVRIs in Troponin (in vitro); S43 AkKKSKIsAsRKLQL (in vitro); S24 APVRRRssANyRAYA in Troponin-I_N (in vitro)
